Reaction: L-lysine [side 1] + L-phenylalanine [side 2] = L-lysine [side 2] + L-phenylalanine [side 1]
Mass and charge balanced. Transport between compartments.
Compounds:
- L-lysine (MNXM1364268; chebi:32551), C6H15N2O2, charge 1, SMILES [NH3+]CCCC[C@H]([NH3+])C(=O)[O-]
- L-phenylalanine (MNXM741664; chebi:58095), C9H11NO2, charge 0, SMILES [NH3+][C@@H](CC1=CC=CC=C1)C(=O)[O-]

The same reaction in each source database:
- BiGG: L-Lysine [cytosol] + L-Phenylalanine [extracellular] = L-Phenylalanine [cytosol] + L-Lysine [extracellular]
- VMH: L-lysine [extracellular] + L-phenylalanine [cytosol] => L-lysine [cytosol] + L-phenylalanine [extracellular]

Names: Amino Acid-Polyamine-Organocation (APC)
EC numbers: 2.A.3.8.15
Source identifiers: BiGG r1998, VMH r1998
MetaNetX MNXR105909
